bhlha9 (ZFIN:ZDB-GENE-030131-2201)
GO-CAM causal activity model. Organism: Danio rerio.

Annotated activities:
- bhlha9 acts causally upstream of or within pectoral fin development [mutant phenotype: PMID 22147889]